Curated chemical-gene interactions, Comparative Toxicogenomics Database
Organism: Mustela putorius furo

Interactions in context:
- the compound binds to and results in increased activity of HTR3A protein (PMID 10884508)

Compound: Serotonin (MeSH D012701)
